Compound: Pseudotropine
KEGG compound C02066

[Properties]
  Formula: C8H15NO
  Exact mass: 141.1154
  Mol weight: 141.21

[Reactions]
  Tropinone + NADPH + H+ <=> Pseudotropine + NADP+ (R06734, EC 1.1.1.236)
  Acetyl-CoA + Pseudotropine <=> CoA + Acetylpseudotropine (R06736, EC 2.3.1.186)
  Pseudotropine <=> Calystegin A3 (R06737)
  Acyl-CoA + Pseudotropine <=> CoA + O-Acylpseudotropine (R08713, EC 2.3.1.186)

[Pathways]
  Tropane, piperidine and pyridine alkaloid biosynthesis (map00960)
  Biosynthesis of secondary metabolites (map01110)

[Classification]
  Phytochemical compounds > Alkaloids > Alkaloids derived from ornithine > Tropane alkaloids

[Cross-references]
  CAS: 135-97-7
  PubChem: 5154
  ChEBI: 15742
  KNApSAcK: C00002301
  PDB-CCD: PTO[PDBj]
  J-GLOBAL: J184.397D
